Curated chemical-gene interactions, Comparative Toxicogenomics Database (part 1 of 6)
Organism: Homo sapiens

The compound results in decreased expression of mRNA:
- ABCA2, ABCD1, ABHD14A, ABHD17A, ABI3, ACAA2, ACAP1, ACBD6, ACOT2, ACOT7, ACP5, ADA2, ADAP1, ADCY3, ADCY7, ADGRE1, ADGRE5, ADGRG1, ADISSP, ADSL, ADTRP, AEN, AGMAT, AGPAT2, AGTRAP, AIM2, AK5, ALKBH6, ALOX5, ALOX5AP, ALYREF, AMPD2, ANAPC15, ANKRD55, ANO9, ANTKMT, ANXA1, ANXA6, AOAH, AP1S1, APOBEC3A, APOBEC3C, APOBEC3G, APOBR, APOL1, APRT, ARAP1, ARHGAP15, ARHGAP27, ARHGAP4, ARHGAP9, ARHGDIB, ARHGEF1, ARHGEF18, ARHGEF6, ARL4C, ARMH1, ARRB1, ARRDC3, ARSG, ATE1, ATF4, ATN1, ATOSB, ATP5F1D, ATRAID, ATXN2L, AURKAIP1, BAD, BATF3, BCL2L1, BCL7C, BHLHE40, BIN1, BIN2, BLVRB, BOLA3, BRI3, BRWD1, BTF3, BTG1, BTK, BTN3A3, C11orf21, C12orf57, C12orf75, HDIP1, C19orf38, C1orf162, C1RL, C3orf18, CA6, CALHM2, CALHM6, CAMK1D, CAPG, CAPN1, CAPN15, CAPN2, CAPNS1, CAPRIN1, CARMIL2, CASP1, CASP4, CAST, CC2D1A, CCDC167, CCDC59, CCDC88B, CCND3, CD101, CD160, CD226, CD244, CD27, CD300A, CD300E, CD300LF, CD320, CD38, CD4, CD52, CD69, CD7, CD79B, CD84, CD96, CDC42, CDK2AP1, CDK6, CDKN1C, CDKN2D, CEBPB, CERS4, CFD, CFLAR, CHAF1A, CHCHD10, CHCHD5, CHD3, CHLSN, CHMP2A, CHMP6, CHRAC1, CIITA, CIMAP1B, CITED4, CIZ1, CKB, CKLF (PMID 23086925)
- CLEC12A, CLEC2B, CLEC4F, CLIC1, CLIC3, CLN3, CLPP, CMTM7, CNN2, CNST, COL6A2, COMMD4, COMMD7, COQ8B, CORO1B, CORO7, COTL1, COX10, COX11, COX8A, CPPED1, CPQ, CPT1A, CRIP1, CSGALNACT1, CSK, CSRNP1, CST7, CTLA4, CTNNBL1, CTSS, CTSW, CUTA, CUX1, CWC27, CYB561, CYSLTR1, DCAF11, DCPS, DCTN6, DDAH2, DDIT4, DDX60, DENND1C, DENND2D, DENND3, DENND4B, DHRS3, DHX37, DIS3L2, DMWD, DNAJB1, DNASE2, DNMT3A, DOCK2, DOK2, DPP4, DRAP1, DRC2, DTD1, DTX3, DUSP1, DUSP10, DUSP2, DUSP4, DUSP5, DUSP6, DUSP8, DVL1, EAF2, ECSIT, EDAR, EHBP1L1, EIF1, EIF4E3, EIF5A, EIPR1, ELK3, EMP3, EPHB6, EPSTI1, ERGIC1, ETNK1, EVL, EXOC7, FAAP20, FAM110A, FAM13A, FAM241B, FAM53B, TSLIG3C, FARS2, FBP1, FBXO32, FBXO41, FBXO6, FCGR2C, FCGR3A, FCGRT, FCHSD1, FCRL6, FERMT3, FGD2, FGD3, FGFBP2, FGR, FIBP, FKBP8, FLOT2, FLT3LG, FOS, FOSB, FOSL2, FPR1, FYN, GAB2, GABBR1, GALC, GALM, GATAD1, GFER, GGT7, GIPC1, GLIPR2, GMPR2, GNA15, GNAS, GNG2, GNLY, GOLGA7B, GON4L, GP1BB, GPA33, GPBAR1, GPR174, GPRIN3, GPS1, GRK6, GSE1, GSTK1, GUK1, GYPC, GZMA, GZMB, GZMK, GZMM, H1-2, H2AC20, H2BC4, H2BC5 (PMID 23086925)
- H2BC8, H3-3B, H4C5, HACD4, HAPLN3, HAUS5, HCST, HDAC10, HDAC7, HEBP2, HES4, HK3, HLA-DMA, HLA-DQB1, HMGB2, HNRNPA1, HNRNPK, HNRNPL, HOPX, HSH2D, HSPB1, HSPBP1, ICAM3, ID2, IDH2, IDH3G, IFI27L2, IFI35, IFI44, IFI44L, IFI6, IFITM2, IFITM3, IFNAR2, IFRD2, IKBKE, IL12RB1, IL18BP, IL2RA, IL2RB, IL32, IL4R, INF2, INO80E, INPP4B, INPP5D, IPCEF1, IPO4, IQSEC1, IRAK1, IRS2, ISG15, ISG20, ITGA2B, ITGAL, ITGB2, ITGB3, ITGB7, ITM2C, ITPA, ITPK1, ITPRIP, JADE1, JAML, JAZF1, JCHAIN, JMJD6, JOSD2, JUN, JUNB, JUND, KARS1, KCNAB2, KCNN4, KLF2, KLF6, KLF9, KLRB1, KLRG1, KMT5B, KRT73, KXD1, LAG3, LAIR1, LAIR2, LAMTOR2, LAMTOR4, LAT, LGALS3BP, LILRA6, LIME1, LIMK1, LMF2, LMO2, LPGAT1, LRP1, LRP10, LRRC25, LSM3, LSM4, LSP1, LST1, LTB, LTBP3, LY6E, LY9, LYL1, LYPD2, LYRM4, LZTR1, MAD1L1, MAL, MAML2, MAP3K10, MAPK13, MAPK3, MAPKAPK3, MARCHF2, MATK, MBD2, MBOAT1, MCM5, MCPH1, MCRIP2, MECP2, MED24, MEFV, METTL26, MGAT4B, MGMT, MICAL1, MICALL1, MICB, MICOS13, MIDN, MIIP, MLLT6, MMD, MOV10, MPEG1, MRPL11, MRPL23, MRPL24, MRPL28, MRPL54, MRPS15, MT1F, MTA3, MTFP1, MVB12A (PMID 23086925)
- MX1, MYADM, MYD88, MYLIP, MYO1G, MZT2A, MZT2B, NABP2, NAP1L5, NBEAL2, NCF4, NCK2, NCR3, NDUFB10, NDUFB7, NDUFS2, NDUFS8, NFAM1, NFIC, NFKBIZ, NICN1, NINJ2, NKG7, NLRC5, NME2, NME3, NME4, NMRAL1, NOL4L, NOSIP, NPDC1, NR1D1, NR4A1, NR4A2, NRGN, NSD3, NSMCE1, NT5C, NTPCR, NUCB2, NUDT1, NXT1, OAS1, OAS2, OAS3, ODC1, OSM, OXNAD1, P2RX1, P2RX5, PABPN1, PARP10, PARP15, PARP3, PARP9, PARVG, PATL2, PCED1A, PDCD1, PDE4B, PDK2, PDLIM2, PDZD4, PECR, PER1, PET100, PEX14, PEX26, PFDN1, PFDN5, PFKP, PGLS, PHF19, PIEZO1, PIK3R1, PILRA, PITPNC1, PITPNM2, PKN1, PLAAT4, PLBD1, PLCB2, PLCL2, PLD4, PLEKHG3, PLOD3, PLP2, PLSCR3, PMAIP1, PML, POLR1D, POLR1H, PPDPF, PPM1M, PPP1R15A, PPP1R35, PPP3CC, PRAM1, PRDM1, PRKACA, PRKCB, PRKD2, PSD4, PSMA1, PSMB10, PSME1, PSMG4, PSTPIP1, PSTPIP2, PTGDS, PTGER2, PTP4A1, PTP4A2, PTP4A3, PTPA, PTPN18, PTPN6, PTPN9, PWWP2B, PYCARD, PYHIN1, QTRT1, RAB24, RAB37, RABGAP1L, RABGGTA, RAC2, RALB, RAP1GAP2, RARA, RASAL3, RASGRP2, RASSF1, RBBP6, RBM19, RBM3, RBM38, RCSD1, REC8, RELT, RENBP, REX1BD, RFNG, RFXANK, RGS14, RGS19, RGS2, RHOB, RHOC, RHOH (PMID 23086925)
- RHPN1, RIN3, RINL, RIPOR2, RNASE6, RNF122, RNF126, RNF139, RNF166, RNF167, RNF213, ROGDI, RPL21, RPS6KA4, RPTOR, RRAS, RSU1, RTL8A, RUNX3, S100A4, S100A6, SAE1, SAMD10, SAMD3, SASH3, SBDS, SBK1, SCAND1, SCFD2, SCML4, SCO2, SCP2, SCRN2, SECTM1, SELENOM, SELENON, SELPLG, SEPTIN1, SEPTIN9, SERGEF, SERPINB6, SERTAD3, SF3A2, SH2D2A, SH2D3A, SH2D3C, SH3BGRL, SH3BP1, SH3BP5, SH3KBP1, SH3TC1, SHFL, SHISA5, SHISAL2A, SHKBP1, SIGIRR, SIGLEC10, SIK1, SIPA1, SIRPG, SIT1, SKAP1, SLAMF1, SLC11A1, SLC15A3, SLC25A29, SLC25A45, SLC27A3, SLC2A3, SLC2A4RG, SLC35D2, SLC37A1, SLC41A3, SLC75A1, SLC7A7, SMYD5, SNRNP35, SNRPA, SNRPF, SNTB1, SOCS2, SOCS3, SORBS3, SOX4, SP110, SP140, SPARC, SPATA20, SPATC1L, SPI1, SPINT2, SPTBN1, SRBD1, SREBF1, SRSF6, SSBP4, ST3GAL1, STAT1, STIM1, STING1, STX10, STX11, STX8, STXBP2, SULF2, SUSD1, SVIL, SYNE1, SYNE3, SYTL1, SYTL3, TAFAZZIN, TAGLN2, TAMALIN, TAPBPL, TBC1D10C, TBXAS1, TC2N, TCEA3, TCF3, TCIRG1, TDRD3, TENT5C, TESC, TGFBI, TGFBRAP1, THEM5, THEMIS2, TIAM1, TIGD1, TIPRL, TLE5, TMC6, TMC8, TMCO4, TMED3, TMEM101, TMEM154, TMEM160, TMEM205, TMEM219, TMEM229B, TMEM71, TMEM94, TMIGD2, TMSB10, TMUB1, TMUB2, TNFAIP3, TNFRSF14 (PMID 23086925)
- TNFRSF1B, TNFRSF4, TNFSF8, TOB1, TP53I13, TPGS1, TPM4, TRABD, TRABD2A, TRAK1, TRAPPC5, TRERF1, TRIB1, TRIB2, TRIM22, TRIM8, TRMT1, TRPV2, TSC22D1, TSC22D3, TSPAN18, TSPAN32, TSPO, TTC32, TTC38, TTYH2, TTYH3, TUBB1, TXK, TXNIP, TYMS, UBA7, UBALD2, UBASH3A, UBE2D3, UBE2I, UBE2J1, UBE2L6, UBXN11, UFC1, UNC13D, UNC93B1, UPP1, UROD, USE1, USF2, USP33, UTS2, VAMP2, VAMP5, VCL, VPS28, VPS35L, VPS37B, VSIR, WAS, WASHC1, WDFY4, WDR45, XAF1, XBP1, XRCC1, YBEY, YIPF2, YPEL5, ZBED10P, ZBP1, ZBTB10, ZBTB16, ZBTB24, ZBTB4, ZFAND2A, ZFP36, ZFP36L2, ZFPM1, ZHX2, ZMAT5, ZMIZ1, ZNF276, ZNF414, ZNF580, ZNF593, ZNF692, ZNF703, ZNF787, ZNF831, ZYX (PMID 23086925)
- AADAT, ABCC9, ACTBL2, ADAMTS1, ADAMTS5, ADAMTS6, ADAMTSL1, ADGRF4, ADGRG6, ADRA1D, AFF3, AFG1L, AHSA2P, ALG8, ALKBH3, AMIGO2, AMTN, ANGPT1, ANGPTL2, ANKRD36B, ANO1, ANP32E, ANXA3, ANXA8, ANXA8L1, AOX1, APCDD1L-DT, APOL6, ARHGAP11A, ARHGAP11B, ARHGAP31, ARHGEF2, ARHGEF39, ATAD5, ATL3, ATP10A, ATP8B1, AURKB, B3GALT5-AS1, B3GLCT, BACE2, BAIAP2L1, BANK1, BCAR3, BCL2A1, BCL3, BDH2, BDKRB1, BHLHE41, BNC2, BORA, BRCA1, BUB1B, C1QTNF2, C3AR1, C3orf36, C5orf34, CA12, CACNG4, CALB2, CALD1, CAMKK1, CAV1, CBS, CCDC34, CCDC80, CCDC9B, CCNA2, CCNB1, CCNE2, CD274, CD34, CD70, CD82, CDA, CDC42EP1, CDC45, CDCA4, CDCA5, CDCA7, CDCA8, CDCP1, CDH11, CDIN1, CDK1, CDK15, CDK2, CDKL1, CENPI, CENPL, CENPQ, CFAP251, CFI, CGAS, CGB2, CGB3, CHCHD4, CHEK1, CHRDL1, CHRNA9, CKAP2L, CLCN4, CLIC6, CLMP, CMPK2, COL27A1, COL6A3, COL8A1, COXFA4L3, CPA4, CRYBG1, CSF1, CSF2, CTDSPL, CTHRC1, CTPS2, CTTNBP2, CUBN, CWC22, CXCL8, DCLK1, DCLK2, DCSTAMP, DDR2, DENND2A, DEPDC1, DHRS4L2, DIAPH3, DIPK1B, DIRAS3, DKK2, DLG4, DLGAP1-AS2, DMRT2, DNAAF11, DNM3OS, DOC2B, DOCK10, DPPA4, DRP2, DSC2, DTX3L, DUS4L, E2F2, EBI3, ECT2, EDN1, EDNRA, EFEMP1, EGF (PMID 24796395)
- EIF2D, ELOVL2, EMG1, EMP2, EPB41L3, EPB41L4B, EPHX4, ERAP1, ERAP2, ESPL1, ESX1, ETV4, ETV6, EVA1A, EXO1, F2RL2, F3, FAAP24, FAM111A, FAM171A1, ZBED11, FAM225A, RUMY3, SACK1B, FANCD2, FANCG, FANCI, FAP, FAR2P2, FBXL13, FBXO5, FEN1, FHL2, FLI1, FMNL1, FMO3, FOXF2, FOXM1, FRMD4A, FRMD4B, FRMD6, GAS6-DT, GBP1, GBP3, GBP4, GDF15, GEM, GGT3P, GINS2, GIPC3, GLI2, GLT8D2, GMFG, GPATCH4, GPR183, GPR39, GPR68, GPR87, GPX7, GPX8, GRAMD1B, GRASLND, GRIK1-AS2, GRPR, GSAP, GTF2IRD1, H2AC17, H2AC21, H2BC14, H3C6, H4C1, HAPLN1, HASPIN, HEY1, HHIP, HIC1, HIVEP3, HJURP, HMCN1, HMGA2, HOXA4, HOXB2, HOXB5, HOXB9, HOXD10, HOXD13, HPS4, HRCT1, HROB, HS6ST2, HSD17B2, HTR1D, HYI, ICAM1, IFIH1, IFIT3, IFITM4P, IGFBP3, IGFBP5, IGFBP7, IGKV1OR2-118, IKZF3, IL17RB, IL1A, IL1RAPL1, IL24, IL27RA, IL31RA, IL6, INAVA, INHBA, INSYN2B, IQCB1, ITGB6, ITPR3, JADE2, JAG1, KCNH1, KCNH1-IT1, KCNJ15, KCNQ3, KCNQ5-IT1, KDELR3, KDM4D, KIF14, KIF18A, KIF18B, KIF1A, KIF21B, KIF23, KIF24, KIF4A, KIFC1, KIRREL3, KLF11, KLF7, KLHDC8A, KNTC1, KRT34, KRT75, KRT80, KRTAP2-3, KY, KYNU, LAMB3, LAPTM5, LCP1, LEF1, LIF, LIMS1 (PMID 24796395)
- LIMS3, LIN9, LINC00460, LINC00470, LINC00525, LINC00641, LINC00707, LINC00842, LINC00941, LINC01116, LINC01119, LINC02915, LMNB1, LOX, LOXL3, LPAR1, LPP, LPXN, LRRC17, LRRC4B, LRRCC1, LRRK1, LRRN3, LRRTM2, LTBP2, LUM, LY6K, LYPD1, MACROH2A2, MANCR, MARCHF4, MAZ, MBNL3, MCM2, MCM3, MCM6, MCTP1, MDFI, MDFIC, ME3, MELK, MEST, METTL4, MFAP2, MGLL, MICAL2, MIR142, MIR143, MIR199A1, MIR221, MIR4640, MIR4755, MIR548H3, MKX, MLPH, MME, MMP1, MMP14, MMS22L, MN1, MND1, MNS1, MOK, MORN4, MPP4, MPZL3, MR1, MT1A, MTBP, MTFR2, MTRF1, MTX3, MUS81, MVB12B, MYBL2, MYCT1, MYEOV, MYL9, MYLK, MYLK2, MYO5C, MYPN, NANOG, NAV3, NDC80, NEIL3, NEK2, NEK3, NEMP1, NEMP2, NES, NET1, NFIX, NFKB1, NGDN, NHLRC3, NIPAL4, NKAIN4, NKX2-2, NKX2-5, NLGN1, NLRP3, NMI, NNMT, NRG1, NRK, NRM, NRP1, NSD2, NTM, NUAK1, OCIAD2, ODAD2, ODAPH, OR7E14P, ORC1, OTOGL, PALMD, PAPPA, PARP14, PARP2, PBK, PBX2, PCDHB15, PCDHB5, PCDHB6, PCDHB7, PCDHB8, PCED1B, PCLAF, PCOTH, PCSK1, PDCD1LG2, PDE1C, PDGFC, PDPN, PGCKA1, PHACTR1, PHF5A, PIGB, PIGC, PIK3CG, PKMYT1, PLAU, PLEKHA2, PLEKHG4, PLEKHO1, PLK1, PLK2, PLK4 (PMID 24796395)
- PLPP2, PLPP4, PLXNA2, PLXND1, POLR1G, POSTN, PPEF1, PPIH, PPIL3, PPP1R13L, PRDM6, PRIM1, PRIMPOL, PRLR, PRR11, PRR16, PRR5L, PRRG4, PRRX1, PRSS23, PRTFDC1, PRXL2C, PSMB8, PSMB9, PSMC3IP, PSRC1, PTHLH, PTPN7, PTPRB, PTX3, PXMP2, RAB27A, RAB39A, RAB3IL1, RAD51, RAD51AP1, RAD54L, RAET1E, RAMP2, RAMP2-AS1, RAPGEF4, RARB, RASGRP1, RASSF5, RBPMS2, RFC2, RFC3, RFTN1, RGCC, RGS4, RHOJ, RIBC2, RILPL2, RIN1, RIN2, RMI2, RNLS, ROS1, RPL29, S100A16, S100A2, S100A3, S1PR1, SAMD9L, SASH1, SASS6, SCARA3, SCARF1, SCG5, SCN2A, SDC1, SEMA3A, SEMA5A, SEMA6B, SERPINB2, SERPINB5, SERPINB7, SERTAD4-AS1, SFXN2, SGCD, SGO1, SH2D1B, SH2D4A, SH3RF2, SH3RF3, SHC3, SHC4, SHCBP1, SHISAL1, SHROOM2, SIGLEC15, SIRPA, SKA3, SKP2, SLC10A4, SLC20A1, SLC29A1, SLC43A3, SLC44A3, SLC46A3, SLC52A3, SLCO2A1, SMAGP, SMOC1, SMOX, SNAI2, SNAPC1, SNHG17, SNORA3B, SNORA66, SNORD114-15, SNORD114-28, SNORD114-9, SNORD116-21, SNORD123, SNORD13P3, SNORD14A, SNORD4B, SNORD91B, SNUPN, SORBS2, SORCS2, SOX9, SP100, SPC24, SPC25, SPHK1, SPOCD1, SPP1, SPTBN2, SRGN, SRPX2, SSX2, SSX4, SSX4B, ST3GAL5, ST6GAL2, STAT6, STIL, STRA6, SUSD4, SUV39H1, SYDE1, SYNC, SYNPO, TAFA3, TAGLN, TAPBP, TCF19, TCF4 (PMID 24796395)
- TCOF1, TDO2, TDP1, TEK, TENM2, TFAP4, TFPI, TFR2, TGFB1I1, TGFB2, TGM2, THY1, TIPIN, TLR3, TM4SF1, TM4SF19, TMEM144, TMEM145, TMEM156, TMEM158, TMEM178A, TMEM204, TMEM209, TMEM218, TMEM244, TMEM45A, TMEM54, TMEM79, TMEM98, TMPO, TNC, TNF, TNFRSF8, TNFRSF9, TNFSF10, TNFSF4, TNIP1, TNS2, TNS3, TOE1, TP73, TPM1, TPX2, TRAJ17, TRAJ23, TRBC2, TRBJ2-3, TRBV20-1, TRGV5, TRHDE, TRIM14, TRIM47, TRIP10, TRIP13, TRIP6, TROAP, TRPA1, TSKU, TSPAN2, TSPOAP1-AS1, TTLL11, TTPA, TUBBP5, TXNRD2, UAP1L1, UBE2C, UFSP2, USP1, VAX1, VCAN, VEGFC, VEPH1, VPS52, VRK1, WDHD1, WDR76, WEE1, WNT5A, WNT7B, XDH, XRCC4, ZBTB38, ZBTB8A, ZDHHC6, ZFP42, ZNF367, ZNF474, ZNF618, ZNF689, ZNF738, ZNF827, ZNF93, ZPLD1, ZWINT (PMID 24796395)
- AADACP1, LMTK1, ABCA10, ABCB4, ABCC2, ABCG2, ABO, ACP7, ACTL8, ACY3, ADA, ADAD1, ADAM11, ADAMTS19, ADAMTS8, ADAMTSL2, ADGRF1, ADGRG5, ADGRL3, ADM2, ADORA1, ADRA2A, AGR3, AGT, AIFM3, AK4, AKAP7, AKNAD1, AKR1B1, AKR1B10, AKR1C2, ALOXE3, AMBP, AMER1, ANK2, ANKRD13B, ANKRD22, ANKRD29, ANKRD40CL, ANKS4B, ANO3, ANO4, ANO7, ANXA10, ANXA13, APOBEC1, APOBEC3B, AQP1, ARHGAP22, ARHGAP8, ARHGDIG, ARHGEF40, ARL14EPL, ARMC3, ARMCX4, ARNT2, ARSL, ASB4, ASCL2, ASIC1, ASPRV1, ASTL, ATG9B, ATOH1, ATP10D, ATP6V0A4, ATP6V0D2, B3GALT5, B3GNT7, B4GALNT3, BAAT, BAIAP2L2, BATF, BCAS1, BCL2L15, BHLHA15, BIVM, BRME1, BTBD16, BTN1A1, BTNL3, BTNL8, C1R, C2, C4BPA, C4BPB, CA11, CA9, CACNA1E, CACNB4, CACNG6, CAPN14, CAPN8, CARD10, CATSPERT, CAV2, CAVIN2, CCAT1, CCDC170, CCDC198, CCDC28B, CCR7, CD276, CD5, CDC42EP5, CDH13, CDH17, CDX1, CEACAM1, CEACAM5, CEACAM6, CEMIP, CFH, CGREF1, CHD5, CHI3L1, CHRND, CHST3, CHST4, CHST6, CIMIP2C, CLDN2, CLEC3A, CNIH3, COL13A1, COL16A1, COL17A1, COL18A1, COL3A1, COL4A2, COL9A1, COLGALT2, COMTD1, CORIN, CPLX1, CPLX2, CPNE7, CRACD, CRB2, CRIPTO, CRPPA, CRYGN, CSMD2, CTSE, CXCL11, CXCL5, CXCR1, CXCR3, CYP24A1, CYP27C1 (PMID 26752646)
- CYP2B6, CYP2C18, CYP7B1, DBH-AS1, DBNDD1, DBNDD2, DDC, DDN, DDR1, DEF6, DGKE, DGKG, DMTN, DNAH9, DNAJC12, DNAJC22, DNM3, DRAM1, DSG4, DUSP9, EDN3, EEF1AKMT3, EFHD1, EHF, ELF4, ELFN1, ELN, EMB, EMILIN3, EMP1, ENHO, EPCAM, EPHA2, EPN3, EPS8L3, ERC2, EREG, ERO1B, ERVMER34-1, ESM1, ESPNL, F13A1, FABP1, FABP2, FABP5, FAIM, FAIM2, FAM114A1, FAM131C, FAM178B, FAM222A-AS1, FAM3D, SACK1C, FAM89A, FASLG, FAXC, FBLIM1, FBXO4, FCHO1, FER1L6, FERMT1, FGF11, FGF19, FGF3, FGFBP1, FHAD1, FIRRE, FLNC, FLRT3, FREM2, FRMPD3, FUT2, GABRP, GAL, GALNT5, GALNT9, GAP43, GAREM2, GC, GCNT3, GGT1, GGT6, GJB1, GJB6, GJC2, GLI1, GNAL, GNAT3, GPNMB, GPR161, GPRC5B, GRAMD1C, GRAMD2B, GRAP, GRB10, GRIN2B, GSN, GYG2, H19, HAS2-AS1, HCN1, HGD, HHLA2, HK2, HKDC1, HMGCS2, HNF1A, HNF1A-AS1, HNF1B, HNF4G, HOMER3, HOXA10-HOXA9, HOXA9, HOXC10, HOXD11, HPDL, HS3ST1, HSBP1L1, HSD11B2, HTR2A, IDO2, IFITM1, IGDCC4, IGSF10, IGSF9, IKBKE-AS1, IL1R2, IL23A, INTU, IQANK1, IQGAP2, IRAG1, ISM1, ITGB8, ITIH2, ITPR1, IYD, KALRN, KANK4, KCNH7, KCNIP3, KCNJ10, KCNJ4, KCNJ5, KCNJ8, KCNK10, KCNK2, KCNQ4, KDF1, KIF12 (PMID 26752646)
- KIF17, KLF15, KLHDC7A, KLHL3, KLK6, KLK7, KLRC2, KRT23, KRT6B, KRT7, KRT74, LAMA2, LAT2, LCN10, LETM2, LHFPL3-AS2, LINC00261, LINC00426, LINC00511, LINC00652, LINC00668, LINC00701, LINC00861, LINC00880, LINC00886, LINC00899, LINC00973, LINC00977, LINC01260, LINC01270, LINC01559, LINC01588, LINC02870, LINC03040, LINGO1, LIPC, LIPG, LIX1, LRFN1, LRRC2, LRRC31, LRRN4, LSAMP, LY6G6F, MAB21L4, MACC1, MAGEB17, MALL, MAOA, MAP3K7CL, MARCO, MCIDAS, MCOLN3, MEGF10, MEIOSIN, MESP1, MEX3A, MGAT4C, MIR100HG, MLLT11, MMP7, MOCOS, MPZL2, MRAP2, MRAS, MRO, MT1G, MTARC1, MUC1, MUC13, MUC2, MUC5B, MYH15, MYH7B, MYO15B, MYRF, MYRFL, MYT1, MYT1L, NAALADL2, NALCN, NCALD, NCS1, NDP, NDST1, NECAB2, NEURL1, NFATC4, NFE2, NHSL3, NMNAT2, NOD2, NOS2, NOS3, NOSTRIN, NOTCH3, NOTUM, NOX1, NPR3, NPTX1, NPY6RP, NR0B2, NRCAM, NRROS, NRXN3, NSMAF, NT5DC4, NXPH1, NYNRIN, OASL, OLFML3, OLR1, OR51E1, OSBP2, OXGR1, PACSIN3, PANX2, PCAT1, PCDH7, PCK1, PCSK9, PDE11A, PDZK1, PDZK1IP1, PHACTR3, PHGR1, PHLDB2, PIWIL1, PKHD1, PKN3, PLA2G3, PLAC1, PLB1, PLEKHA4, PLEKHG6, POU2AF2, POU6F1, PPARGC1B, PPP1R1B, PPP1R1C, PRAME, PRDM8, PRECSIT, PRF1, PRKACB, PRKCQ-AS1, PRKG2, PROM2, PRR15L, PRR34-AS1 (PMID 26752646)
- PRRT3-AS1, PRSS12, PRSS22, PRSS33, PRSS56, PTCH1, PTGIS, PTPRO, PTPRZ1, PXDN, RAB31, RAB42, RASGRF1, RASSF2, RBBP8NL, RBM24, REG4, RERG, RGS11, RGS9, RHOD, RLBP1, RNASE1, RND2, RORC, RRAGD, RTN4RL2, RTP4, RYR2, S100A5, S1PR2, SAMD13, SCG2, SCN4A, SCNN1A, SEMA3D, SEPT5-GP1BB, SEPTIN5, SERPIND1, SERPINF2, SFMBT2, SGK2, SGSH, SH2D5, SH3PXD2A-AS1, SH3TC2, SHANK1, SIGLEC6, SLC10A5, SLC12A8, SLC14A1, SLC16A12, SLC1A2, SLC26A9, SLC28A2, SLC28A3, SLC2A4, SLC35E4, SLC35G1, SLC38A4, SLC39A5, SLC39A8, SLC43A1, SLC44A5, SLC45A3, SLC4A4, SLC5A11, SLC66A1LP, SLC6A20, SLC6A9, SLCO1B3, SLFN5, SMCO2, SMIM31, SMIM5, SMR3B, SNCG, SOSTDC1, SOX6, SPAG17, SPATA3-AS1, SPDEF, SPINK5, SPNS3, SPRR3, SQOR, SRC, SRL, SSTR1, SSUH2, ST6GALNAC1, STAT5A, STEAP1, STEAP2, STEAP3, STX19, SULT1C2, SUN3, SUSD2, SYNGR3, SYT13, SYT8, SYTL5, TACSTD2, TBKBP1, TBXT, TEAD2, TESMIN, TET1, TGFB3, TGIF2, TGM3, TGM5, THSD4, TINAG, TLE2, TLR4, TLR6, TLX1, TM4SF4, TMBIM1, TMEM150B, TMEM268, TMEM51-AS1, TMEM52, TMPRSS13, TMPRSS3, TMT1A, TMT1B, TMTC1, TNFRSF18, TNFRSF19, TNFSF12, TNFSF18, TPRXL, TREML2, TRIM46, TRIML2, TRPV6, TSPAN1, TSPAN8, TTBK1, UGT1A1, UGT1A10, UGT1A3, UGT1A4, UGT1A5, UGT1A6, UGT1A7, UGT1A8 (PMID 26752646)
- UGT1A9, UGT2A3, UGT2B15, UGT2B4, UMODL1, UNC13A, UNC5CL, UNC93A, USP18, VANGL2, VAT1L, VGLL1, VIL1, VPS37D, VWA2, WDR72, WIF1, WNT10B, WNT2B, WNT3A, ZBED2, ZBED3, ZBTB12, ZBTB20, ZBTB47, ZC3H12D, ZDHHC8BP, ZFP37, ZG16B, ZNF32, ZNF358, ZNF385C, ZNF704 (PMID 26752646)
- ADAM12, ADGRB3, ADORA2B, AEBP1, AGAP2-AS1, AIFM2, AMMECR1, ANK3, ANP32A, APBA2, APH1A, ARHGAP23, ARMC6, AS3MT, ASB13, ATF1, ATP5IF1, ATP5MC1, AURKA, BCAT1, BEND3, BIRC5, BRIX1, C1orf174, C1orf216, CAB39L, CAND2, CARM1, CC2D2A, CDCA3, CDK5RAP2, CENPK, CHRM1, CNGB1, CNRIP1, COA6, CUL4A, DAZAP1, DCAF4, DCLRE1A, DEDD, DENND1B, DKK1, DLAT, DNAAF5, DPP7, E2F8, ELOVL6, EMILIN1, EML3, ENTREP3, ERF, ERG28, EXOSC8, F12, FAR2, FDXACB1, GINS1, GPR19, GRWD1, HAX1, HDAC9, HOXC8, IGF2-AS, IL12A, IMPDH1, IPO8, ITGB1BP1, ITPRIPL2, JAM2, KCNG3, KCNMA1, KCTD15, KEAP1, KLHL42, L3MBTL2, LDLR, LGALSL, LRRC34, LTV1, LZTS2, MAGOHB, MAP2, MCHR1, MGST2, MIX23, MRPL15, MRPL3, MRPS18C, MYCN, NDUFAF6, NOL12, NOP16, NPM3, NSG2, NUDC, NUP205, OAF, PA2G4, PCDH1, PDGFRB, PLD6, PLIN3, PMP22, PON2, PPIL1, PRRT4, PSMD11, PTPRU, PTRH2, RAB29, RAB33A, RAC3, RASL10B, RBMXL1, RFLNA, RNASEH2B, RNF112, RNF157, SEMA3E, SEMA6D, SENP1, SENP3, SERF1A, SERTAD4, SHLD2, SLC18A1, SLC18B1, SLC35F2, SLC3A2, SLC5A6, SLC7A5, SLITRK5, SMIM15, SOWAHA, SPAG5, SPCS2P4, SYN2, TBL1XR1, TBL2, TCF7, TFAP2B, TH, TIMM13, TIMM21, TMEM100, TMEM33, TOMM40L, TRAF5, TSEN2 (PMID 23430699)
- TUB, TXNDC15, UBL4A, UTRN, WDR35, ZBTB2, ZC3H7B, ZNF573, ZNF629 (PMID 23430699)
- AKR1D1, ALDH8A1, AOC4P, C8A, CASC19, CCDC154, CPB2, CYP8B1, DNAH17, DRC7, EPO, FAM27E3, FMNL3, FOXP4-AS1, FUT6, GDPD3, GPAM, GPD1, HAGLR, HAVCR1, HISLA, HNF4A-AS1, HS1BP3-IT1, IL1RN, INHA, INHBE, ITGA10, ITIH1, KLRK1-AS1, KRTAP3-1, LGALS2, LINC00242, LINC01132, LINC01348, LINC01780, LINC01819, LINC01948, LINC02015, LINC02348, LINC02413, LINC02481, LINC02535, LINC02675, LINC03064, LNCAROD, LY6D, MAB21L3, MIR3142HG, NAGS, NPSR1-AS1, NR1H4, PAK1, PART1, PCAT2, PCYT1B, PDPK2P, PLCH2, PPP2R2C, PRR7-AS1, RARG, RGS20, RHBDL2, RIPPLY3, SLC17A2, SRRM3, SSTR5-AS1, TAT, TBX4, TMEM74B, TMPOP2, TRIM50, TUSC8, UICLM, VAV3, ZMIZ1-AS1 (PMID 35486664)
- ABCA1, ACOT4, ARID2, ARL14, BNIP1, C17orf100, C19orf12, CCDC102A, CDK20, CH25H, CLCF1, CYTIP, EDARADD, ELF2, ELFN2, EVA1C, FAM174B, FAM50B, FOXA2, G2E3, GMEB1, GPRC5C, GREM1, HCAR1, HOXA10, HOXA2, HOXC9, IFNLR1, IRAK3, IRS1, IRX4, KCNF1, KCTD14, KIAA0753, KLHL14, L3MBTL3, LRFN4, MBP, MEIS2, N4BP2L2, NEK6, NME6, OTUB2, PHETA2, PHOSPHO2, QNG1, RASL10A, RASL12, RIPPLY2, RXRA, SCHIP1, SFMBT1, SOX21, SPRY1, STAMBPL1, THUMPD3, TNFRSF11B, TRIB3, TRMT10B, TSPYL3, UNC50, UQCR11, USP21, WDR4, ZFHX3, ZNF112, ZFP64, ZNF248, ZNF365, ZNF586, ZSCAN31 (PMID 25307878)
- ACVR2B-AS1, ALKBH4, ANKRD63, ARHGEF5, BEST3, C2orf15, MISO1, C5orf63, C6orf141, CCDC190, CIART, CTAGE4, DBIL5P, DLGAP1-AS1, FAM225B, FAM90A1, FBXO8, FLVCR2, FOXF1, HELB, HOXC11, HOXC13, HOXD3, HTRA1, HUNK, IFIT2, IKZF2, IL22RA1, KBTBD11, KCNJ11, KIAA0040, LAMC2, LINC00957, LINC01123, LURAP1L, MAP1LC3C, MARVELD2, MATN1-AS1, NHLH2, OTX1, OVOL2, P2RY2, PCDH18, PCDHGA1, PDE4A, PDE4D, PPP1R3B, PRDM12, PRORSD1P, PRR15, PSMB8-AS1, RFXAP, RHOBTB1, RNF5, SLC16A14, SP5, SP8, TGIF1, TMEM121, TSSK6, ZC2HC1C, ZIC5, ZNF165, ZNF169, ZNF345, ZNF391, ZNF630, ZNF710, ZNF792 (PMID 27432991)
- ABCB1, AKT1, APC, AREG, BRCA2, CASP10, CCN2, CCND2, CD44, CDC25B, CDC25C, CDKN1A, CDKN2B, CDKN2C, CEBPA, CSF1R, CSF3R, CTNNB1, CYP1A1, E2F1, ERBB2, ETS2, ETV1, FAS, FGF2, FGFR1, FGFR3, GAPDH, GAS1, GATA1, HMMR, IFNGR1, IGF1, IGFBP2, IGFBP6, IL4, ITGB1, KDR, L1CAM, LAMB1, LMO1, MAPK10, MMP2, MMP9, MTA1, NPM1, NTRK2, NTRK3, PDGFRA, PLA2G2A, PLAT, PLAUR, PPARG, PTGS2, RB1, RRM1, SERPINE1, SOD1, TGFA, TGFB1, TIMP1, TIMP2, TIMP3, TOP2A, TUBB, XRCC5 (PMID 25961927)
- ABCE1, AIMP2, CAD, CARD17P, CCDC26, CCDC86, CCL2, CD72, CMAHP, DDX21, DHX33, DOK3, EBNA1BP2, EXOSC7, FCMR, GJB2, GLDC, GLIPR1, GSDME, HSPE1, IARS1, IL7R, LDHA, LILRA2, LRP8, MAT2A, MLKL, MPO, NCF2, NUCLEOLIN, NEXN, NIPAL2, NME8, NOG, NOLC1, PECAM1, PEMT, PLAC8, POLR1B, POLR2H, PPRC1, PRDX4, PSAT1, PVRIG, PYCR1, RANBP1, RCN1, SCIMP, SLC22A16, SLC7A11, STS, TBL3, THBS1, TMEM97, UCK2, VAMP8 (PMID 22904298)
- ABCC4, ABLIM1, ACSL5, ACSM3, ADAT2, ALDH1B1, AMPD1, BDH1, BTN3A2, CCR1, CDC25A, DCTPP1, DERL3, FADS1, FKBP11, GALNT14, GTF3C6, HBD, KAT2A, KCNA3, KCNQ5, MANEAL, MAP4K1, METAP1D, MMACHC, MORC1, MTHFD1L, MTMR2, MYB, MZB1, NAV1, NME1, POLE2, POLR3G, PTPN22, RAI14, RNF125, RRS1, SFXN4, SLC16A9, SLC19A1, SLC38A5, SLC7A2, SORD, SRM, TERT, TTC27, TYRO3, ZNF485 (PMID 21889194)
- ALG14, C19orf44, CEP41, CUTC, CYP4A11, DNAJC7, FAM216A, FKBP4, FRMPD2, IGHMBP2, KLRC1, LEFTY2, MCM10, MRTO4, MS4A12, MTA2, NDC1, NR2C2AP, NUP85, OR5AS1, PRC1, RILPL1, RNASE12, SLC1A7, SSH3, SSRP1, TIMM10, TMEM126A, TMEM62, TMPRSS12, TNFAIP2, TTC39A, UBTF, UBXN8, UNG, WDR74, XPOT (PMID 24297863)
- BCL11A, BCL2, BST2, CARD11, CBLB, CD1D, CD2, CD28, CD3D, CD3E, CD3G, CD40LG, CD79A, CXCR4, EGR1, FRZB, ITGA4, ITPKB, KIR2DS4, LAX1, LCK, PLG, PRKCD, PSEN1, RAG2, SLA2, SYK, TSHR, ZAP70 (PMID 22802445)
- ALDH1A1, ART3, CACNA2D3, CCR2, COL15A1, CXCL1, DCANP1, FCGR1BP, FGL2, GASK1B, GPR18, HGF, LGALS12, MS4A6A, MS4A7, MYBPH, POU4F2, SLC25A43, SLC2A5, THBD, THSD7A, TNS1, WIPF1, WT1, ZNF532 (PMID 24435446)
- CCL1, CCL17, CCL20, CCL22, CCR5, CCR6, CCRL2, CD80, CXCL13, EOMES, ICOS, IL15, IL17F, IL18R1, IL1R1, IL21, IL23R, IL3, IL9, ITK, JAK2, NFATC2, RORA, STAT2, TNFSF13B (PMID 26387944)
- ARRDC4, ATP8A1, CADM2, CCND1, DHRS2, FER1L4, GABRE, H2AC11, H2AC6, H2AC8, H2BC19P, H2BC21, H3C10, H4C8, LZTS3, MALAT1, MTHFR, NANOS1, NEAT1, PEG10, SNRPN (PMID 24231268)
- BMAL1, BMI1, CELF2, CNPY2, FBXL16, GTF2H4, HNRNPA2B1, HOXA5, HSPD1, KCNK12, NFKB2, PPP1R14B, SHANK3, SHMT2, TET3, UTP4, WDR12, XIAP, ZEB2 (PMID 26254443)
- ACTA2, CO4A1, COL1A1, COL1A2, COL5A1, FBN1, FN1, ICAM2, ITGA1, ITGA5, ITGB5, LOXL1, LOXL2, MAP3K1, PDGFA, PDGFB, THBS2 (PMID 26644586)
- ALKBH8, ANKRD37, CD180, CD48, COA7, CXCL10, FJX1, PRDM10, PTAFR, RGS1, SLAMF7, SLC16A6, TNFRSF17, UTP25, ZMYND8, ZNF487 (PMID 21949397)
- CASP8, CASP9, CCNB2, CDKN1B, CDKN2A, CENPA, CENPF, COL2A1, FZD2, FZD4, KLF4, POU5F1, RBL2, WNT2 (PMID 26830473)
- ADAM19, ARHGAP24, CYB5R2, IL1B, ITGBL1, KIAA1549L, STC1, TNFSF15 (PMID 25119042)
- APOL3, KLF17, RFX8, SFTA1P, STAP2, UHRF1 (PMID 26911376)
- BIRC3, CARD6, IL10, IL17A, IL2, IL7 (PMID 23872705)
- FOSL1, HAS2, MDM2, RUNX2, TRAF1 (PMID 23129625)
- MIR130B, MIR20A, MIR27A, MIR574, MIR7-1 (PMID 23538750)
- BCL6, IRF8, PAX5, POU2AF1 (PMID 24332044)
- CER1, DCDC2, PPP1R1A, RNF182 (PMID 27259270)
- MIR17, MIR18A, MIR19A, MIR92A (PMID 24646477)
- CD40, NFKBIA, POU2F2 (PMID 23828858)
- EWSR1, NR0B1, VEGFA (PMID 27006472)
- CISH, PIM1 (PMID 24435449)
- ERG, KLK3 (PMID 24759320)
- GREB1, TFF1 (PMID 24874954)
- HES1, NOTCH1 (PMID 25948186)
- HEXIM2, MCM4 (PMID 27081696)
- MMP13, MMP3 (PMID 26324948)
- RAD21, RAN (PMID 20871596)
- AR (PMID 25908785)
- BAX (PMID 26378038)
- BDNF (PMID 26558777)
- CDK4 (PMID 25762632)
- ACKR3 (PMID 27292261)
- ESR1 (PMID 25721606)
- IGKC (PMID 28322577)
- IRF4 (PMID 23582323)
- MYC (PMID 21814200)
- PMM2 (PMID 23792448)
- SOX2 (PMID 24736545)

The compound results in increased expression of mRNA:
- A1BG-AS1, AAMDC, AARD, AASDH, ABCB1, ABCC10, ABCC5, ABCD3, ABTB2, ACADSB, ACER2, ACOX1, ACVR1C, ADARB1, ADGRA3, AFDN, AFF2, AGO1, AGRN, AGTPBP1, AHCYL2, AHR, AKAP13, AKAP9, ALAD, ALDH3A2, ALDOC, ALKBH5, AMBRA1, AMIGO1, AMIGO3, ANAPC16, ANGPTL4, ANKRD50, ANO8, ARMCX3, ARMH4, ARSD, ASCC1, ASNS, ATF3, ATF7IP2, ATG2B, ATOSA, ATP10D, ATP1B2, ATP8A1, ATRN, B3GALT1, BAIAP2, BAMBI, BBS2, BCAS3, BCDIN3D, BCL2L11, BCORL1, BEND6, BLTP1, BTBD9, CA8, CACHD1, CALN1, CAPN5, CASP3, CASP9, CASTOR2, CASTOR3P, CCDC144A, CCDC200, CCDC87, CCN1, CCNDBP1, CD24, CDKN1B, CDKN2A, CDO1, CDON, CEND1, CEP104, CEP19, CHMP1B, CIRBP, CITED2, CKB, CLCN5, CLTCL1, CLU, CNKSR3, CNNM3, CNNM4, CPLANE1, CPM, CSGALNACT2, CSKMT, CTC1, CTH, CXADR, CYP2R1, CYP2U1, CYP7B1, DENND2C, DENND4A, DENND4C, DGAT1, DGCR2, DHRS2, DLGAP4, DLX2, DMXL2, DPP3, DYNLL2, DYRK1B, EDEM2, EEFSEC, EEIG1, EFL1, EGR1, EIF5A2, ELOVL4, ENC1, ENPP5, EPB41L5, EPHA2, EPS8, ERC1, ERCC6, ERCC6L2, ERN1, ERO1B, ERV3-1, ETHE1, EVI5, EXOC6B, EYA4, FAM149B1, FAM171B, FAM220CP, FAM241A, FAM53C, FAM89B, FAM8A1, FBXL20, FBXO33, FBXW5, FITM2, FLNC, FNBP1, FOS, FRRS1L, G6PD (PMID 24796395)
- GADD45B, GAREM1, GATM, GDE1, GDPD1, GJA3, GLCCI1, GLRB, GMPR, GNPTAB, GPATCH2L, GPR50, GREB1L, GSTT2, GSTT2B, GTF3C1, GXYLT2, H2AC12, H2AC19, H4C15, H6PD, HAGH, HEATR5A, HECTD4, HEMK2, HERC1, HERC2, HOMER1, HOXA1, HSPA4L, HTT, HUWE1, ID1, IL11, IL17RD, INA, INPP5F, INTS5, IPO13, IRF7, IRS2, JMY, JUND, JUP, KCTD11, KCTD13, KDM1B, KDM4B, KDM4C, KDM7A-DT, KIAA0319L, KIAA0513, KIAA1958, KIF1B, KIF21A, KIF3A, KIF5C, KLHDC2, KLHL7, LCMT2, LCOR, LGMN, LINC00052, LINC02693, LMLN, LRBA, LRP6, LRRC28, LTA4H, MALAT1, MAN1A1, MAP1A, MAP3K9, MAP6D1, MAPRE3, MAPT, MARCHF2, MARCHF3, MCRIP1, MERTK, METTL23, METTL25B, MFGE8, MGAT4A, MIB1, MIDN, MIR3160-1, MKNK2, MLYCD, MMP15, MOAP1, MPP7, MRPS17, MSX2, MT1P3, MTHFR, MYCBP2, MYO6, MYO9A, MYORG, NAP1L3, NAP1L5, NBEA, NCOA3, NDST2, NDUFA6-DT, NEFL, NELL2, NFAT5, NHERF1, NIT1, NLRP1, NOP14-AS1, NPTXR, NRIP3, NUDT7, NXN, OAT, OGDH, ORAI3, P4HA1, PARD6A, PC, PCBP3, PCNX1, PCYOX1, PEG10, PEX39, PGPEP1, PHLPP2, PIGZ, PIK3C2B, PIK3R3, PIM2, PITPNM1, PKP2, PLA2G15, PLCG2, PLD3, PLEKHH1, PLEKHM1, PLPPR2, PLXNA3, PMAIP1, PNMA1, PNPLA2, POTEG, POTEM, PPM1L, PRAF2 (PMID 24796395)
- PRKN, PRRC2B, PSKH1, PTGER2, PTPN13, PTPRG, RAB3A, RAB9A, RABGAP1, RABIF, RAD54L2, RALGAPA2, RDH10, REEP6, RETSAT, RFPL4AL1, RFX3, RGL1, RHPN2, RN7SKP4, RNA5SP139, RNF113A, RNF123, ROBO1, ROPN1L, RORB, RSPH3, SAMD4A, SAMHD1, SCAND3, SDC4, SECISBP2L, SEMA4F, SEMA6A, SEMA6C, SERINC5, SERPINB9, SESN1, SESN2, SGPP1, SH3RF1, SHISA2, SIPA1L2, SKI, SLAIN1, SLC12A2, SLC16A10, SLC17A5, SLC22A17, SLC23A2, SLC25A30, SLC25A4, SLC26A6, SLC27A4, SLC2A13, SLC30A4, SLC41A2, SLC60A2, SLC67A2, SLC6A10PB, SLC7A5, SLC9A1, SLIT2, SMIM14, SOCS1, SORBS1, SPATA7, SPRY2, SRXN1, STIM2, STRADA, SYN1, SYNJ1, SYNM, TAF12, TAOK2, TBC1D24, TBC1D8, TCAIM, TCP11L2, TECPR2, TENM1, TEP1, TERF2IP, TEX14, TGFB1, THEMIS2, TIAM1, TLCD1, TMCC2, TMEM175, TMEM38B, TMEM47, TNFRSF12A, TNFSF9, TNIK, TOB1, TOB2P1, TOM1L2, TOR1B, TP53INP1, TP53INP2, TPI1P2, TPRA1, TRAF4, TRAPPC14, TRAPPC9, TRIM36, TRIM66, TSPAN31, TSPAN7, TTBK2, TTC12, TXNRD1, UBE2D3, UBR3, UBR4, ULK1, UNC13B, USP20, USP25, VAT1, VGF, VPS13A, VPS13D, VPS39, VPS8, WASHC4, WDR26, WDR44, WDR7, WNK3, XPR1, ZBED6, ZC3H10, ZCCHC2, ZCCHC24, ZDBF2, ZER1, ZKSCAN1, ZKSCAN2, ZNF2, ZNF468, ZNF554, ZNF75A, ZSWIM5, ZXDC, ZYG11B, ZZEF1 (PMID 24796395)

Compound: (+)-JQ1 compound (MeSH C561695)
